Ortholog: MFS transporter, SET family, sugar efflux transporter
KEGG ortholog K03291
Symbol: MFS.SET

[Functional classification]
- KEGG Orthology (KO) > Brite Hierarchies > Protein families: signaling and cellular processes > Transporters
- Transporters > Major facilitator superfamily (MFS) > Sugar transporters > Sugar efflux transporter (SET)

[Genes in model organisms]
- Escherichia coli K-12 MG1655: setA, setB, setC

[Cross-references]
- COG: COG0477
- TC: 2.A.1.20
